A biochemical reaction

## Equation
23,24-Dihydrocucurbitacin B + NAD+ <=> Cucurbitacin B + NADH + H+

## Compounds
  NAD+ (C00003, C21H28N7O14P2)
  NADH (C00004, C21H29N7O14P2)
  H+ (C00080, H)
  Cucurbitacin B (C08794, C32H46O8)
  23,24-Dihydrocucurbitacin B (C20787, C32H48O8)

## Substrate-product pairs
  NAD+ / NADH (RC00001)
  Cucurbitacin B / 23,24-Dihydrocucurbitacin B (RC00239)

This reaction is 23,24-dihydrocucurbitacin:NAD+ delta23-oxidoreductase.
KEGG reaction R03763

## Enzymes
  cucurbitacin Delta23-reductase (EC 1.3.1.5)

## Comment
  NADP+ (see R03764)

## Cross-references
  RHEA: 20656
